RICTOR: innate immunity interactions
Curated in InnateDB. Organism: Homo sapiens.

Complex of 3 interactors (phosphorylation reaction). in-gel kinase assay, kidney cell line, PMID 18030348
Complex of 3 interactors (phosphorylation reaction). protein kinase assay, kidney cell line, PMID 18925875
Complex of 3 interactors (phosphorylation reaction; AKT1 as enzyme target). protein kinase assay, kidney cell line, PMID 15718470; protein kinase assay, epithelial cell, cervical cancer cell line, PMID 16603397; in-gel kinase assay, kidney cell line, PMID 17545609; protein kinase assay, epithelial cell, cervical cancer cell line, PMID 18411301
Complex of 3 interactors (physical association). coimmunoprecipitation, kidney cell line, PMID 15268862; coimmunoprecipitation, kidney cell line, PMID 17277771
Complex of 3 interactors (physical association). coimmunoprecipitation, kidney cell line, PMID 17043309; anti tag coimmunoprecipitation, kidney cell line, PMID 17043309; coimmunoprecipitation, kidney cell line, PMID 17277771
Complex of 4 interactors (phosphorylation reaction). protein kinase assay, epithelial cell, cervical cancer cell line, PMID 18566586; protein kinase assay, kidney cell line, PMID 16919458
Complex of 4 interactors (physical association). coimmunoprecipitation, fibroblast, lung cell line, PMID 18614546
Complex of 5 interactors (physical association). coimmunoprecipitation, kidney cell line, PMID 17461779
DHRS7 interacts with RICTOR (physical association). coimmunoprecipitation, kidney cell line, PMID 17461779
DHX36 interacts with RICTOR (physical association). coimmunoprecipitation, kidney cell line, PMID 17461779; affinity chromatography technology, PMID 17461779
MLST8 interacts with RICTOR (physical association). coimmunoprecipitation, kidney cell line, PMID 17461779; anti tag coimmunoprecipitation, kidney cell line, PMID 17461779; anti tag coimmunoprecipitation, kidney cell line, PMID 17599906; anti bait coimmunoprecipitation, epithelial cell, cervical cancer cell line, PMID 18030348; coimmunoprecipitation, kidney cell line, PMID 18925875; anti tag coimmunoprecipitation, kidney cell line, PMID 16919458; two hybrid, PMID 18505677; affinity chromatography technology, PMID 17461779; affinity chromatography technology, PMID 17565979
MTOR interacts with RICTOR (physical association). coimmunoprecipitation, epithelial cell, cervical cancer cell line, PMID 15268862; coimmunoprecipitation, kidney cell line, PMID 15809305; coimmunoprecipitation, kidney cell line, PMID 16603397; coimmunoprecipitation, kidney cell line, PMID 15467718; coimmunoprecipitation, epithelial cell, cervical cancer cell line, PMID 16962653; coimmunoprecipitation, kidney cell line, PMID 17461779; anti tag coimmunoprecipitation, kidney cell line, PMID 17461779; coimmunoprecipitation, kidney cell line, PMID 17599906; anti tag coimmunoprecipitation, kidney cell line, PMID 17599906; anti bait coimmunoprecipitation, epithelial cell, cervical cancer cell line, PMID 18030348; coimmunoprecipitation, epithelial cell, cervical cancer cell line, PMID 18030348; coimmunoprecipitation, kidney cell line, PMID 18925875; coimmunoprecipitation, kidney cell line, PMID 18614546; coimmunoprecipitation, kidney cell line, PMID 17277771; coimmunoprecipitation, kidney cell line, PMID 17604271; coimmunoprecipitation, epithelial cell, cervical cancer cell line, PMID 16919458; two hybrid, PMID 18505677; coimmunoprecipitation, epithelial cell, melanoma cell line, PMID 18570873; coimmunoprecipitation, kidney tumor cell line, PMID 19114562; coimmunoprecipitation, kidney cell line, PMID 19145465; coimmunoprecipitation, epithelial cell, prostate adenocarcinoma cell, PMID 18339839; affinity chromatography technology, PMID 20427287; affinity chromatography technology, PMID 15467718; affinity chromatography technology, PMID 15268862; affinity chromatography technology, PMID 17461779; affinity chromatography technology, PMID 21045808; affinity chromatography technology, PMID 16919458; affinity chromatography technology, PMID 16183647; affinity chromatography technology, PMID 17043309; affinity chromatography technology, PMID 16962653; affinity chromatography technology, PMID 16603397; affinity chromatography technology, PMID 22285861; affinity chromatography technology, PMID 22544753; affinity chromatography technology, PMID 17386266; affinity chromatography technology, PMID 18566587; affinity chromatography technology, PMID 21177249; affinity chromatography technology, PMID 19145465; affinity chromatography technology, PMID 19446321; affinity chromatography technology, PMID 19875983; affinity chromatography technology, PMID 17565979; affinity chromatography technology, PMID 21321085; affinity chromatography technology, PMID 23297343; affinity chromatography technology, PMID 18505677; affinity chromatography technology, PMID 19619545; affinity chromatography technology, PMID 22990118; anti bait coimmunoprecipitation, PMID 23953116; anti bait coimmunoprecipitation, PMID 24375676; affinity chromatography technology, PMID 18030348; affinity chromatography technology, PMID 18339839; affinity chromatography technology, PMID 18570873; affinity chromatography technology, PMID 18566586; affinity chromatography technology, PMID 19114562; anti bait coimmunoprecipitation, PMID 22307628; anti bait coimmunoprecipitation, PMID 23263282
PRR5 interacts with RICTOR (physical association). coimmunoprecipitation, kidney cell line, PMID 17461779; anti tag coimmunoprecipitation, kidney cell line, PMID 17461779; coimmunoprecipitation, kidney cell line, PMID 17599906; pull down, kidney cell line, PMID 17599906; anti tag coimmunoprecipitation, kidney cell line, PMID 17599906; coimmunoprecipitation, kidney cell line, PMID 18925875; affinity chromatography technology, PMID 17461779
PRR5L interacts with RICTOR (physical association). anti tag coimmunoprecipitation, kidney cell line, PMID 17461779; anti bait coimmunoprecipitation, epithelial cell, cervical cancer cell line, PMID 18030348; coimmunoprecipitation, epithelial cell, cervical cancer cell line, PMID 18030348; pull down, epithelial cell, cervical cancer cell line, PMID 18030348; two hybrid, PMID 18505677; affinity chromatography technology, PMID 17461779; affinity chromatography technology, PMID 18030348; affinity chromatography technology, PMID 21964062
RICTOR interacts with CAD (physical association). coimmunoprecipitation, kidney cell line, PMID 17461779
RICTOR interacts with CDYL (physical association). coimmunoprecipitation, kidney cell line, PMID 17461779
RICTOR interacts with EHMT2 (physical association). coimmunoprecipitation, kidney cell line, PMID 17461779; affinity chromatography technology, PMID 17461779
RICTOR interacts with HNRNPUL1 (physical association). coimmunoprecipitation, kidney cell line, PMID 17461779
RICTOR interacts with HSPA1B (physical association). coimmunoprecipitation, epithelial cell, cervical cancer cell line, PMID 18505677; two hybrid, PMID 18505677
RICTOR interacts with ILK (physical association). anti tag coimmunoprecipitation, kidney cell line, PMID 18327965; coimmunoprecipitation, epithelial cell, cervical cancer cell line, PMID 18339839; anti tag coimmunoprecipitation, kidney cell line, PMID 18339839; affinity chromatography technology, PMID 18339839
RICTOR interacts with KRT10 (physical association). coimmunoprecipitation, kidney cell line, PMID 17461779
RICTOR interacts with MAPKAP1 (physical association). coimmunoprecipitation, epithelial cell, cervical cancer cell line, PMID 16962653; coimmunoprecipitation, kidney cell line, PMID 17461779; anti tag coimmunoprecipitation, kidney cell line, PMID 17461779; anti tag coimmunoprecipitation, kidney cell line, PMID 17599906; anti bait coimmunoprecipitation, epithelial cell, cervical cancer cell line, PMID 18030348; coimmunoprecipitation, epithelial cell, cervical cancer cell line, PMID 18030348; coimmunoprecipitation, kidney cell line, PMID 18925875; coimmunoprecipitation, epithelial cell, prostate adenocarcinoma cell, PMID 18566586; coimmunoprecipitation, fibroblast, lung cell line, PMID 18614546; coimmunoprecipitation, kidney cell line, PMID 16919458; anti tag coimmunoprecipitation, kidney cell line, PMID 16919458; two hybrid, PMID 18505677; affinity chromatography technology, PMID 20832730; affinity chromatography technology, PMID 17461779; affinity chromatography technology, PMID 21045808; affinity chromatography technology, PMID 16962653; affinity chromatography technology, PMID 17043309; affinity chromatography technology, PMID 21177249; affinity chromatography technology, PMID 18566587; affinity chromatography technology, PMID 19875983; affinity chromatography technology, PMID 18030348; affinity chromatography technology, PMID 18570873; affinity chromatography technology, PMID 18566586
RICTOR interacts with NCL (physical association). coimmunoprecipitation, kidney cell line, PMID 17461779
RICTOR interacts with TSC1 (physical association). anti tag coimmunoprecipitation, kidney cell line, PMID 18411301; coimmunoprecipitation, kidney cell line, PMID 18411301
RICTOR interacts with TUBB (physical association). coimmunoprecipitation, kidney cell line, PMID 17461779
RICTOR interacts with WIZ (physical association). coimmunoprecipitation, kidney cell line, PMID 17461779
TSC2 interacts with RICTOR (physical association). anti tag coimmunoprecipitation, kidney cell line, PMID 18411301
ZNF24 interacts with RICTOR (physical association). coimmunoprecipitation, kidney cell line, PMID 17461779